Organism: Aspergillus niger

Member: L-threo-3-deoxy-hexylosonate aldolase, gene gaaC, UniProt A8DRH7, EC 4.1.2.54
  2-dehydro-3-deoxy-L-galactonate = L-glyceraldehyde + pyruvate [RHEA:38107]

Pathway: Carbohydrate acid metabolism in Aspergillus niger.
